trpv4 (ZFIN:ZDB-GENE-030912-7)
Organism: Danio rerio
Type: Gene Ontology causal activity model

Annotated activities:
- trpv4 acts causally upstream of or within atrioventricular valve development [mutant phenotype: PMID 25959969]
- trpv4 acts causally upstream of or within response to osmotic stress [mutant phenotype: PMID 26673139]
- trpv4 acts causally upstream of or within cellular response to oscillatory fluid shear stress [mutant phenotype: PMID 25959969]